# PKM1 pyruvate kinase complex
Organism: Homo sapiens
Complex Portal accession: CPX-3093
Also called: KPYM pyruvate kinase complex
Assembly: Homotetramer

A pyruvate kinase that catalyzes the phosphotransfer reaction between phosphoenolpyruvate (PEP, CHEBI:18021) and ADP (CHEBI:16761), producing pyruvate (CHEBI:15361) and ATP (CHEBI:15422), the final step in glycolysis. Found in most normal differentiated tissues and predominately in organs that require a high rate of energy generation, muscle, heart and brain.

Properties: Has constitutive pyruvate kinase activity and does not require allosteric activation unlike isoform PKM2 (CPX-3058).

Gene Ontology: pyruvate kinase activity (GO:0004743); glycolytic process (GO:0006096); pyruvate kinase complex (GO:1902912)

Components:
PKM (Pyruvate kinase PKM, UniProt P14618-2), 4 copies

Disease: In contrast to isoform PKM2 (EBI-9395916), PKM1 may act as a tumor suppressor.
EC: 2.7.1.40
PDB structures: 3srf
Evidence: physical interaction evidence used in manual assertion (ECO:0000353); intact:EBI-16017283
References: PMID 22922757